Biosynthetic pathway of pheromones in D
A Mutation With Major Effects on Drosophila melanogaster Sex Pheromones. Fabrice Marcillac, et al. Genetics. 2005 Dec;171(4):1617-1628. PMC1456089, Figure 4

Biosynthetic pathway of pheromones in D. melanogaster flies of different genotypes. The two genes desat1 and desat2 code for two desaturases with different substrate specificity (palmitate and myristate, respectively) that introduce a first double bond on the carbon ω7 (desat1) or on the carbon ω5 (desat2; adapted from ). Hypothetically, the second double bond (on carbon ω11 for Cs females and on carbon ω9 for Tai females) could be processed by the same Desat enzyme on mono-unsaturated precursors (C20:1 for desat1 and C18:1 for desat2). Subsequently, saturated and unsaturated fatty acid precursors are processed by several elongation steps coupled with a final decarboxylation step (not shown here), leading to the production of mature cuticular hydrocarbons. The desat2 gene, which normally induces the production of 5,9 dienes in Tai-like females, is defective in Cs flies, leading to the predominant production of 7,11 dienes and of 7-monoenes by females and males, respectively. The desat11573-1 mutation largely reduces the levels of these unsaturated hydrocarbons and largely increases the levels of n-alkanes in homozygous mutant flies (1573-1). The solid and the shaded arrows represent the desaturation and the elongation steps, respectively (the number of shaded arrows is not indicative of the number of elongation reactions).

Candidate Drosophila melanogaster genes, from OCR of the figure and alias matching: cs, tai, Desat1
